Regulation

Organism: Bacillus subtilis 168
Source: SubtiWiki functional category

Parent categories: Lifestyles > Exponential and early post-exponential lifestyles > Biofilm formation

Genes and their functions:
- degQ (BSU_31720): regulation of exoenzyme synthesis
   product: pleiotropic regulator
   reaction: stimulates autophosphorylation of degS [PMID 21965392]
- degU (BSU_35490): regulation of degradative enzymes, genetic competence, and other adaptive responses
   product: two-component response regulator
   reaction: transcription activator and repressor (see DegU regulon); DegU-P represses expression of the fla/che operon (flgB-flgC-fliE-fliF-fliG-fliH-fliI-fliJ-ylxF-fliK-flgD-flgE-fliL-fliM-fliY-cheY-fliO-fliP-fliQ-fliR-flhB-flhA-flhF-flhG-cheB-cheA-cheW-cheC-cheD-sigD-swrB) in the absence of swrAA/2, and switches to an activator of the operon in the presence of swrAA/2 [PMID 24386445]
   effectors: DNA-binding activity of DegU is inhibited by rapG [PMID 12950930]; transcription activation of the fla/che promoter by degU-P is facilitated by interaction with swrA [PMID 38141873]; degU-P is degraded by clpC-clpP [PMID 20070525]
   modification: phosphorylated by degS on Asp-56 [PMID 1901568], this modulates DNA-binding activity; phosphorylation by degS occurs in response to inhibition of flagellar rotation [PMID 28800172, 23888912]
   localization: cytoplasm (according to Swiss-Prot)
- ftsH (BSU_00690): cell division, sporulation initiation
   product: ATP-dependent metalloprotease
   reaction: degrades spo0E and spo0M, resulting in reduced sporulation frequency in a ftsH mutant [PMID 22142536]; ftsH is involved in the degradation of ezrA [PMID 24222488]; degrades spoIIE [PMID 26465112]
   effectors: protease activity is controlled by the interaction with the flottilins floA and floT [PMID 24222488]
   localization: cell membrane [PMID 18763711]; preferentially at the division septum [PMID 22882210]; forms some foci in the membrane [PMID 22882210]
- kinC (BSU_14490): initiation of sporulation
   product: two-component sensor kinase
   reaction: autophosphorylation, phosphorylation and dephosphorylation of spo0F as part of the phosphorelay [PMID 35012345]; direct phosphorylation of spo0A [PMID 19114652]; mainly active in the younger, outer regions of a colony (with kinD) [PMID 21097618]; phosphorylates spo0A in response to the presence of surfactin [PMID 22882210], this has been refuted [PMID 25701730]; required for initiation of sliding together with kinB [PMID 26152584]
   effectors: activity is triggered by potassium leakage [PMID 19114652], this has been refuted [PMID 25701730]; activity is triggered by polyisoprenoid lipids formed by yisP [PMID 20713508]; activity is stimulated by the interaction with floT [PMID 26297017]
   modification: autophosphorylation on a His residue
   localization: cell membrane (Heterogeneous) [PMID 16479537]; co-localizes with floT in discrete foci in the membrane [PMID 20713508]; the localization of kinC in membrane microdomains depends on floA and floT [PMID 22882210], this has been refuted [PMID 25701730]
- kinD (BSU_13660): initiation of sporulation
   product: two-component sensor kinase
   reaction: autophosphorylation, phosphorylation of spo0F, regulates the onset of sporulation by inhibiting the activity of spo0A until matrix, or a component therein, is sensed PubMed; dual role as a phosphatase or a kinase, activity is linked to the presence of extracellular matrix in the biofilms [PMID 20689749]; mainly active in the younger, outer regions of a colony (with kinC) [PMID 21097618]; ATP + protein L-histidine => ADP + protein N-phospho-L-histidine (according to UniProt)
   effectors: activity is stimulated by direct or indirect interaction with med [PMID 21622736]; may respond to the presence of extracellular glycerol bioRxiv; L-malate seems to trigger KinD activity [PMID 22716461], but this effect may be indirect due to the excretion of pyruvate that directly binds the extracytoplasmic sensing domain of KinD [PMID 23436677]; kinase activity is triggered and phosphatase activity is decreased by increased osmotic pressure [PMID 22882172]; activity is triggered in the presence of glycerol + manganese [PMID 23564171]
   modification: autophosphorylation on a His residue
   localization: cell membrane (according to UniProt)
- mstX (BSU_31321): unknown
   product: MISTIC
   localization: integral membrane protein that folds autonomously into the membrane, bypassing the cellular translocon machinery [PMID 15731457]
- ptkA (BSU_36250): protein phosphorylation
   product: protein tyrosine kinase
   reaction: ATP + L-tyrosyl-[protein] => ADP + H+ + O-phospho-L-tyrosyl-[protein] (according to UniProt); autophosphorylation, phosphorylation of ugd, tuaD, ssbB, ssbB
   cofactors: ATP
   effectors: tkmA - transmembrane modulator, activates PtkA autophosphorylation and substrate phosphorylation [PMID 12970183]; the mutually exclusive interactions of PtsA with the modulator proteins tkmA, salA, and probably minD direct the kinase to different substrates [PMID 27725816]; activity is inhibited by defA during oxidative stress [PMID 388573888]
   modification: autophosphorylation at residues Y225, Y227 and Y228 (primary site) [PMID 20509597], dephosphorylated by ptpZ [PMID 15866923]
- ptpZ (BSU_36240): protein tyrosine dephosphorylation
   product: phosphotyrosine protein phosphatase, antagonist to ptkA
   EC: 3.1.3.48
   reaction: H2O + O-phospho-L-tyrosyl-[protein] => L-tyrosyl-[protein] + phosphate (according to UniProt); dephosphorylation of ugd, tuaD and ptkA [PMID 15866923]
- sinI (BSU_24600): control of biofilm formation
   product: antagonist of sinR
- sinR (BSU_24610): control of biofilm formation
   product: transcriptional regulator (Xre family)
   reaction: transcription regulator of biofilm genes, acts as a true repressor of the tapA-sipW-tasA operon and as an anti-activator (prevents binding of the activator protein remA) of the epsA-epsB-epsC-epsD-epsE-epsF-epsG-epsH-epsI-epsJ-epsK-epsL-epsM-epsN-epsO operon [PMID 23646920]
   effectors: sinI and slrA are antagonists to sinR [PMID 19788541]; slrR is an antagonist of sinR, but also acts as cofactor for sinR resulting in binding to sites within the fliE and fliI open reading frames and to premature stopp of transcription elongation [PMID 39869797, 20351052]
- slrA (BSU_38229): control of motility and biofilm formation
   product: antagonist of sinR and slrR
   reaction: binding of sinR resulting in induction of sinR-repressed genes and operons [PMID 19788541]
   effectors: slrR inhibits activity of slrA (i. e. binding to sinR) [PMID 19788541]
- slrR (BSU_34380): regulation of initiation of biofilm formation and of autolysis
   product: transcriptional regulator (Xre family), slrA antagonist
   reaction: slrR binds to and inhibits the activity of slrA, slrA indirectly stimulates the synthesis of slrR by interacting with sinR; slrR can bind to sinR and sinR directly represses the transcription of slrR; slrR indirectly derepresses its own gene. The heterocomplex of slrR-sinR binds within the fliE and fliI open reading frames to prevent transcription elongation [PMID 40187681, 19788541, 20923420, 20351052]; repression of transcription of  lytA-lytB-lytC and lytF [PMID 20351052]; autocleavage [PMID 20923420]
   effectors: interaction with sinR triggers binding of SlrR to the promoters of lytA-lytB-lytC and lytF, resulting in their repression [PMID 20351052]
   modification: subject to self-cleavage via a LexA-like autopeptidase, this involves clpC and requires degU [PMID 26819068, 20923420]
- spo0A (BSU_24220): initiation of sporulation
   product: phosphorelay response regulator
   reaction: activation of gene expression at the onset of sporulation (Spo0A regulon); coordination between DNA replication and initiation of sporulation by binding to sites close to the oriC (this limits re-initiation of replication) [PMID 23301687]; required for biofilm formation [PMID 11886552]; required for sliding [PMID 26152584]
   effectors: the phosphorylation state affects DNA binding activity; interaction with mecA inhibits the transcriptional activity of spo0AP [PMID 21435029]; transcription activation by spo0A-P is inhibited by interaction with mecA (in complex with clpC) [PMID 29446505]
   modification: receives phosphorylation from spo0B, dephosphorylation by spo0E, direct phosphorylation by kinC upon potassium leakage [PMID 19114652]; phosphorylation is enhanced in a rho mutant [PMID 28723971]
- tkmA (BSU_36260): control of protein tyrosine phosphorylation
   product: modulator of ptkA activity
   reaction: transmembrane activation of ptkA protein tyrosine kinase activity
   localization: cell membrane (according to UniProt)
- veg (BSU_00440): control of biofilm formation
   product: negative effector of sinR activity
   reaction: overexpression of veg induces expression of the tapA-sipW-tasA operon [PMID 23378512]; veg may inhibit the slrR-sinR interaction [PMID 23378512]
   localization: cytoplasm [PMID 12761295]
- ymdB (BSU_16970): control of bistable gene expression
   product: phosphodiesterase
   reaction: phosphodiesterase activity toward 2',3'-cAMP [PMID 24163345]; nucleoside 2',3'-cyclic phosphate + H2O => nucleoside 3'-phosphate + H+ (according to UniProt)
- yugO (BSU_31322): potassium exporter
   product: potassium channel protein
   localization: inner spore membrane [PMID 26731423]
